Organism: Homo sapiens

Regulation collected from pathway and interaction resources:
1. Binding partners, no direction known: NCK2 [HINT, IntAct; PMID 33961781, 25416956, 31515488]; SNAP29 [HINT, IntAct, Lit-BM-17; PMID 24366813, 33961781, 21988832, 26186194]; TSC1 [InnateDB, SPIKE; PMID 17355907]

Intercellular roles and location: intracellular

Target: RASSF7
Identifier: Q02833
Protein name: Ras association domain-containing protein 7